Pathway figure: Cancer Therapies in HIV Cure Research
Paper: Cancer Therapies in HIV Cure Research. Thomas A Rasmussen, et al. Curr Opin HIV AIDS. ;12(1):96-104. PMC5301050, F1
Text mining of the figure suggests these Homo sapiens genes: CD4, CD80, CD86, CD28, IFNG

Caption: Latency reversing agents (LRAs) that induce HIV expression in latently infected cells include histone deacetylase inhibitors (HDACi), bromodomain and extra-terminal (BET) inhibitors, methylation inhibitors and protein kinase C (PKC) agonists. HDACi promote histone acetylation and chromatin remodelling at the HIV promoter to support access for transcription initiation. Methylation inhibitors prevent deleterious hypermethylation of CpG islands near the HIV promoter to foster HIV transcription initiation. PKC agonists (eg. prostratin, bryostatin) promote the accumulation of active cellular NF-κB transcription factor in the cell nucleus to promote HIV transcription initiation. Bromodomain inhibitors (eg. JQ1) prevent PTEF-b binding to bromodomain proteins, releasing free PTEF-b to interact with HIV Tat protein for efficient HIV transcription elongation. Apoptosis-inducing compounds act on various pathways leading to caspase activation and apoptosis and could also be administered with LRAs to sensitise cells for apoptosis. For instance, acitretin triggers retinoic acid-inducible gene I (RIG-I) that in turn detects viral RNA for subsequent interferon-induced apoptosis. SMAC mimetics block inhibitor of apoptosis (IAP) proteins, preventing IAPs from inhibiting apoptosis and sensitizing cells towards apoptosis. Similarly, inhibitors of BCL-2 (eg. Venetoclax) block this BCL-2 inhibitor of apoptosis, sensitising cells towards apoptosis. Inhibitors of the PI3K/Akt pro-survival pathway both culminate in preventing Akt activation (which inhibits apoptosis), thereby also sensitising cells towards apoptosis. Immune-based therapies such as immune checkpoint (IC) inhibitors and toll-like receptor (TLR) agonists may enhance immune-mediated killing of HIV-expressing cells. IC inhibitors (e.g. anti-PD1 or anti-CTLA-4) also block negative signalling to T cells and may potentially also reverse latency. TLR 7/9 agonists bind to receptors on endolysosomes in antigen-presenting cells and other immune cells, activate dendritic cells (DCs) and natural killer (NK) cells and induce release of interferon-α.SMAC: second mitochondria-derived activator of caspase, PI3Ki: phosphoinositide 3-kinase inhibitor, Akti: Akt inhibitor, BCL-2i: B-cell lymphoma 2 inhibitor, BETi: bromodomain and extra-terminal protein inhibitor, P-TEFb: positive transcription elongation factor b, LTR: HIV long terminal repeat promoter, Ac: acetylation, Me: methylation.
